Nogalamycin biosynthetic gene cluster (DoBISCUIT) (part 2 of 3)

Organism: Streptomyces nogalater; strain ATCC 27451 (=NBRC 13445)

- snoaL (Nogl_00200, AF187532 20196-19762, -): nogalonic acid methyl ester cyclase. 4th ring C-9 S-stereochemistry; 3.4 other modification
  PMID 10639368: Identification of a cyclase gene dictating the C-9 stereochemistry of anthracyclines from Streptomyces nogalater. (Antimicrob Agents Chemother. , 2000) PMID 15071504: Structure of the polyketide cyclase SnoaL reveals a novel mechanism for enzymatic aldol condensation. (EMBO J. , 2004) PMID 16414075: Crystal structure of the polyketide cyclase AknH with bound substrate and product analogue: implications for catalytic mechanism and product stereoselectivity. (J Mol Biol. , 2006) Curator's comment: [PMID: 10639368](2000) aknH(acmA)の実験[PMID: 10658662]の改変。 AknH = aklanonic acid methyl ester(AAME) → aklaviketone pSY15bのS.lividans TK24導入でauramycinoneを産生。 pSY15bのacmA→snoaLに置換したpSY15dでは9-epi-auramycinone(nogalamycinone)を産生。 よってnogalamycinに見られる珍しい9S立体配置はSnoaLのみに由来する。 pSY15d = snogF + snoaEDCB + snorA + snoa123 + snoaL + dauE 7-ketoreductase_dauEがあるのでnogalaviketone→nogalamycinoneが検出されている。 よってSnoaLは、nogalamycin生合成における nogalonic acid methyl ester(NAME)→nogalaviketone(9-epi-auraviketone) への4環目の閉環を担い、9S配置をもたらすcyclase. -- [PMID: 15071504](2004) SnoaLの結晶構造解析とsite-directed mutagenesis実験。 SnoaLによって触媒される分子内aldol縮合のメカニズムは、古典的なaldolasesのメカニズムと異なる。 -- [PMID: 16414075](2006) abstract AknHとSnoaLは構造的、機構的に似ているが、反応産物が立体化学的に異なる。 同じ基質(NAME)を与えたとき、AknH産物は一般的なC9-R、SnoaL産物はC9-S。 これはAknHのTyr15 and Asn51に由来し、SnoaLのPhe and Leuで置換すると産物立体選択性は失われる。
- snogK (Nogl_00210, AF187532 20406-21458, +): putative dTDP-glucose 4,6-dehydratase. nogalamine nogalose; 2.3 modification addition of sugar moiety; EC 4.2.1.46
  PMID 11683270: The entire nogalamycin biosynthetic gene cluster of Streptomyces nogalater: characterization of a 20-kb DNA region and generation of hybrid structures. (Mol Genet Genomics. , 2001) Curator's comment: S. nogalater genomic DNA fragmentの配列解析と、異種性発現による産物解析。 nogalamycin生合成に関する20ORFsが明らかになった。 snogK: dTDP-glucose-4,6-dehydratase 配列解析より、deoxyhexose生合成で2つめのstepを触媒すると割り当て。 Related Reference ACC Q194R3 NITE Mith_00070 PmId PMID 9150235: Cloning and insertional inactivation of Streptomyces argillaceus genes involved in the earliest steps of biosynthesis of the sugar moieties of the antitumor polyketide mithramycin. (J Bacteriol. , 1997) Curator's comment: Blast 4th, id69%, 1e-123 Streptomyces argillaceus_mtmE dTDP-glucose 4,6-dehydratase (EC 4.2.1.46) E. coli発現タンパクで活性見ている。 mtmD: glucose-1-phosphate:dTTP thymidylyl transferase mtmE: dTDP-D-glucose 4,6-dehydratase
- snogC (Nogl_00220, AF187532 21464-22369, +): putative NDP-hexose C-4 ketoreductase. S-stereochemistry nogalose; 2.3 modification addition of sugar moiety
  PMID 11683270: The entire nogalamycin biosynthetic gene cluster of Streptomyces nogalater: characterization of a 20-kb DNA region and generation of hybrid structures. (Mol Genet Genomics. , 2001) Curator's comment: S. nogalater genomic DNA fragmentの配列解析と、異種性発現による産物解析。 nogalamycin生合成に関する20ORFsが明らかになった。 snogC: dTDP-4-keto-6-deoxyhexose reductase deoxyhexoses生合成に関連した立体特異的4-ketoreductaseに似ている。 aclacinomycinを産生するS.galilaeusの4-ketoreductase不活化mutant H039において、promoter下にsnogCを発現するとaklavinone-4'-epi-2-deoxyfucoseを産生する。 Related Reference ACC Q93F84 PmId PMID 12147463: Homologs of the Rml enzymes from Salmonella enterica are responsible for dTDP-beta-L-rhamnose biosynthesis in the gram-positive thermophile Aneurinibacillus thermoaerophilus DSM 10155. (Appl Environ Microbiol. , 2002) Curator's comment: Blast 66th, id40%, 2e-51 Aneurinibacillus thermoaerophilus_rmlD dTDP-dehydrorhamnose reductase (EC 1.1.1.133) Aneurinibacillus thermoaerophilusのdTDP-4-dehydrorhamnose reductase (RmlD)をE. coliで発現させ、活性等の諸性質について調べている。
- snogG2 (Nogl_00230, AF187532 23615-22347, -): putative NDP-hexose C-3 C-methyltransferase. nogalose; 2.3 modification addition of sugar moiety; EC 2.1.1.-
  PMID 11683270: The entire nogalamycin biosynthetic gene cluster of Streptomyces nogalater: characterization of a 20-kb DNA region and generation of hybrid structures. (Mol Genet Genomics. , 2001) Curator's comment: S. nogalater genomic DNA fragmentの配列解析と、異種性発現による産物解析。 nogalamycin生合成に関する20ORFsが明らかになった。 snogG2: C-methyltransferase 以下に挙げるようなC-methyltransferasesに類似性あり。 MtmC, TylCIII, EryBIII はC-3がメチル化されたdeoxysugarであるmycarose合成、 NovUはC-5がメチル化されたdeoxysugarであるnoviose合成への関与が提唱されている。 EryBIII は実験あり。(でもEryBIII UniProt entry Q799I8は15aaのfragment) SnogG2はSAM-dependent methylTFのmotifを保存。 よって、おそらくnogaloseのC-3をメチル化をする。 Related Reference ACC Q194Q4 NITE Mith_00210 PmId PMID 11254130: The mtmVUC genes of the mithramycin gene cluster in Streptomyces argillaceus are involved in the biosynthesis of the sugar moieties. (Mol Gen Genet. , 2001) PMID 11853433: Ketopremithramycins and ketomithramycins, four new aureolic acid-type compounds obtained upon inactivation of two genes involved in the biosynthesis of the deoxysugar moieties of the antitumor drug mithramycin by Streptomyces argillaceus, reveal novel insights into post-PKS tailoring steps of the mithramycin biosynthetic pathway. (J Am Chem Soc. , 2002) PMID 21960454: Investigating Mithramycin deoxysugar biosynthesis: enzymatic total synthesis of TDP-D-olivose. (Chembiochem. , 2011) PMID 22997042: Cooperation of two bifunctional enzymes in the biosynthesis and attachment of deoxysugars of the antitumor antibiotic mithramycin. (Angew Chem Int Ed
- snogN (Nogl_00240, AF187532 24904-23678, -): putative glycosyltransferase helper protein. 2.3 modification addition of sugar moiety
  PMID 11683270: The entire nogalamycin biosynthetic gene cluster of Streptomyces nogalater: characterization of a 20-kb DNA region and generation of hybrid structures. (Mol Genet Genomics. , 2001) Curator's comment: S. nogalater genomic DNA fragmentの配列解析と、異種性発現による産物解析。 nogalamycin生合成に関する20ORFsが明らかになった。 snogN: Unknown deoxyhexose pathwayに関連があると示唆されているタンパク(AknT, DnmQ, DesVIII, EryCII)に類似。 これらはaminosugarを持つ抗生物質の生合成clusterにあるので、aminosugar生合成のときの3-keto hexose中間体の形成に関与すると示唆されている(1998年のerythromycinの論文にて)。 よって、snogNの正確な機能は不明なままだが、nogalamine生合成に関与すると示唆される。 Related Reference ACC Q9L4U5 NITE Acla_00220 PmId PMID 15911373: AknT is an activating protein for the glycosyltransferase AknS in L-aminodeoxysugar transfer to the aglycone of aclacinomycin A. (Chem Biol. , 2005) PMID 17685523: Characterization of rhodosaminyl transfer by the AknS/AknT glycosylation complex and its use in reconstituting the biosynthetic pathway of aclacinomycin A. (J Am Chem Soc. , 2007) Curator's comment: Blast 4th, id39%, 2e-47 Streptomyces galilaeus_aknT AknT [DoBISCUIT]glycosyltransferase helper protein --- [PMID: 15911373](2005) AknKの実験に基づき代替基質として2-deoxyfucoseを用いたAknS/Tの実験。 AknS単独でも活性はあるが、AknTがないと活性は低い。 --- [PMID: 17685523](2007) dTDP-L-rhodosamineがAknS/AknTの自然な基質であることを確認。 これまでに代替基質として使用されていたdTDP-2-deoxyfucoseより100倍、dTDP-daunosamineより1000倍速いKcat値を示す。 partner protein AknTは、L-rhodosamine移動のためのAknSの代謝回転速度を200倍に加速する。 AknTの存在はKm値に影響せず、kcatに影響する。AknS:AknTの最適比率は1:3。 aglycone, L-rhodosamine, 2-deoxyfucose, AknS/T, AknK
- snoaM (Nogl_00250, AF187532 25095-25877, +): putative cyclase. 2nd and 3rd ring; 3.4 other modification
  PMID 11683270: The entire nogalamycin biosynthetic gene cluster of Streptomyces nogalater: characterization of a 20-kb DNA region and generation of hybrid structures. (Mol Genet Genomics. , 2001) PMID 12715874: Studies on a second and third ring cyclization in anthracycline biosynthesis. (J Antibiot (Tokyo). , 2003) Curator's comment: [PMID: 11683270](2001) S. nogalater genomic DNA fragmentの配列解析と、異種性発現による産物解析。 nogalamycin生合成に関する20ORFsが明らかになった。 snoaM: polyketide cyclase snoaMは、aknW, orf1, dpsY, mtmYなどpolyketide cyclaseと有意な類似性あり。 promoter下にsnoaMを含むplasmid pSYE66は、S.peucetius mutant D2を相補し、D2の特徴的な産物である間違って環化されたanthracycline代謝産物(UWM5)の代わりに、anthracycline glycosidesを産生させることができる。 --- [PMID: 12715874](2003) cyclase gene_dpsYにpoint mutationがあるanthracycline非産生Streptomyces peucetius mutant D2は、putative cyclase gene S. galilaeus_aknWまたはS. nogalater_snoaMを含んだplasmidで相補され、daunomycinsを産生した。 内在性cyclaseを持つS. lividans TK24株でsnoaMを含んだplasmidを発現すると、10倍のauramycinoneを産生をもたらした。 内在性活性による影響のないS. coelicolor CH999では、snoaMを含んだplasmidでのみ、auramycinoneが形成される。 Related Reference ACC Q9L4U2 NITE Acla_00250 PmId PMID 12715874: Studies on a second and third ring cyclization in anthracycline biosynthesis. (J Antibiot (Tokyo). , 2003) Curator's comment: Blast 5th, id74%, 1e-106 Streptomyces galilaeus_aknW Putative cyclase 異種性遺伝子発現によるanthracycline生合成での2nd and 3rd ring cyclizationの研究に焦点を合わせた論文。 cyclase gene_dpsYにpoint mutationがあるanthracycline非産生Streptomyces peucetius mutant D2は、putative cyclase gene S. galilaeus_ak
- snogA (Nogl_00260, AF187532 25881-26597, +): putative NDP-hexose N-methyltransferase. nogalamine; 2.3 modification addition of sugar moiety; EC 2.1.1.-
  PMID 11683270: The entire nogalamycin biosynthetic gene cluster of Streptomyces nogalater: characterization of a 20-kb DNA region and generation of hybrid structures. (Mol Genet Genomics. , 2001) Curator's comment: S. nogalater genomic DNA fragmentの配列解析と、異種性発現による産物解析。 nogalamycin生合成に関する20ORFsが明らかになった。 snogA: N-methyltransferase 配列解析のみ。 既に同定されているsnogX(snoX)と共にnogalamineのamino基をdimethylateするのかもしれないと言っているが、他のhomologuesでは1geneがdimethylateを担っていることも気にしている。 Related Reference ACC Q9ZGH6 NITE Pikro_00100 PmId PMID 9770448: A gene cluster for macrolide antibiotic biosynthesis in Streptomyces venezuelae: architecture of metabolic diversity. (Proc Natl Acad Sci U S A. , 1998) PMID 12119032: Expression, purification, and characterization of two N,N-dimethyltransferases, tylM1 and desVI, involved in the biosynthesis of mycaminose and desosamine. (Biochemistry. , 2002) Curator's comment: Blast 14th, id55%, 1e-65 Streptomyces venezuelae_desVI N,N-dimethyltransferase --- [PMID: 9770448](1998) 12員環骨格を持つMethymycin and Neomethymycinと、14員環骨格を持つNarbomycin and Pikromycinの生合成で共有されるclusterの同定。 DesVI: N,N-Dimethyltransferase desI, desII, desIII, desIV, desV, desVI, and desVIII はdeoxysugar生合成を担う。 desVI のDeletion/replacement mutationにより、methymycin, neomethymycin, narbomycin, and pikromycinは非産生。それらのaglyconeである10-deoxymethynolide and narbonolideを蓄積。 --- [PMID: 12119032](2002)abstract N,N-dimethyltransferasesであるtylM1 and desVI の過剰発現、精製、触媒機能確認。 TylM1 and DesVI はhomodimeric proteinで、ほとんど同じ生化学的特性を持つ。
- snogJ (Nogl_00270, AF187532 27511-26630, -): putative glucose-1-phosphate thymidylyltransferase putative dTDP-glucose synthase. nogalamine nogalose; 2.3 modification addition of sugar moiety; EC 2.7.7.24
  PMID 11683270: The entire nogalamycin biosynthetic gene cluster of Streptomyces nogalater: characterization of a 20-kb DNA region and generation of hybrid structures. (Mol Genet Genomics. , 2001) Curator's comment: S. nogalater genomic DNA fragmentの配列解析と、異種性発現による産物解析。 nogalamycin生合成に関する20ORFsが明らかになった。 snogJ: dTDP-glucose synthase Plasmid pSYE61(snogA, gJ, gI)は、aknYに変異がありsugar moietyを含まないaklavinoneを蓄積するS.galilaeus mutant H063を相補し、aklavinone glycosidesを産生できるようにする。 Related Reference ACC Q9AGY4 PmId PMID 12147463: Homologs of the Rml enzymes from Salmonella enterica are responsible for dTDP-beta-L-rhamnose biosynthesis in the gram-positive thermophile Aneurinibacillus thermoaerophilus DSM 10155. (Appl Environ Microbiol. , 2002) Curator's comment: Blast 44th, id58%, 3e-98 Aneurinibacillus thermoaerophilus_rmlA Glucose-1-phosphate thymidylyltransferase(EC 2.7.7.24) Aneurinibacillus thermoaerophilusにおいて、Glucose-1-phosphate thymidylyltransferase (rmlA)を E. coliで発現させ、活性等の諸性質について調べている。
- snogI (Nogl_00280, AF187532 27676-28701, +): putative NDP-hexose C-3 aminotransferase(fragment). nogalamine; 2.3 modification addition of sugar moiety
  PMID 11683270: The entire nogalamycin biosynthetic gene cluster of Streptomyces nogalater: characterization of a 20-kb DNA region and generation of hybrid structures. (Mol Genet Genomics. , 2001) Curator's comment: S. nogalater genomic DNA fragmentの配列解析と、異種性発現による産物解析。 nogalamycin生合成に関する20ORFsが明らかになった。 snogI: aminotransferase 配列類似性からnogalamine生合成に必要なaminotransferaseとして同定されている。 Related Reference ACC Q9F837 NITE Megalo_00050 PmId PMID 16514147: In vivo characterization of the dTDP-D-desosamine pathway of the megalomicin gene cluster from Micromonospora megalomicea. (Microbiology. , 2006) PMID 20418422: TDP-L-megosamine biosynthesis pathway elucidation and megalomicin a production in Escherichia coli. (Appl Environ Microbiol. , 2010) Curator's comment: Blast 19th, id71%, 1e-140 Micromonospora megalomicea subsp. nigra_megDII TDP-3-keto-6-deoxyhexose 3-aminotransaminase [DoBISCUIT]NDP-hexose C-3 aminotransferase 異なる遺伝子セットを含んだオペロンによってE.coliで産生されたdTDP-sugar中間体のLC/MS/MS解析。セットの組み合わせによりMegDII の機能は確立されている。 MegDII は、desosamineとmegosamine両方の生合成において3-aminotransferaseとして働く。 基質は各経路で少し異なる。
- snogH (Nogl_00290, AJ224512 30320-28854, -): putative NDP-hexose 2,3-dehydratase. nogalamine; 2.3 modification addition of sugar moiety
  PMID 9349712: Characterization of Streptomyces nogalater genes encoding enzymes involved in glycosylation steps in nogalamycin biosynthesis. (Mol Gen Genet. , 1997) Curator's comment: snoF, snoG, snoHが同定されている論文。 snoHの推定産物は489aa polypeptideである。 daunomycin clusterのdau-ORF3の産物に似ている。 しかしその機能はまだ明らかでない。 相補実験と配列解析から、snoFGHはnogalamycinの糖部分の生合成に関連すると示唆される。 また、sno minimal PKSのtranscriptional activator SnoAがこのclusterを発現するために必要。 Related Reference ACC Q9ALN6 NITE Spino_00070 PmId PMID 18345667: In vitro characterization of the enzymes involved in TDP-D-forosamine biosynthesis in the spinosyn pathway of Saccharopolyspora spinosa. (J Am Chem Soc. , 2008) Curator's comment: Blast 19th, id53%, 1e-125 Saccharopolyspora spinosa_spnO Probable NDP-hexose-2,3-dehydratase SpnOはforosamine合成の初期段階でNDP-4-keto-6-deoxy-glucoseの2,3位の脱水反応を行う。 dTDP-4-keto-6-deoxy-D-glucose 2,3-dehydratase_SpnO dTDP-D-glucose, RfbB(dTDP-D-glucose→dTDP-4-keto-6-deoxy-D-glucose), and either NADH or NADPHと一緒にSpnO and SpnNをインキュベートし、NAD(P)Hの消費量をフォローしてtandem reactionを測定。SpnO or SpnNのどちらかを欠いた場合、消費が見られなかった。 dTDP-3,4-diketo-2,6-dideoxy-D-glucoseは不安定で急速にdTDP and maltol に分解してしまうため、SpnOのみの触媒効率は定量できていない。 -- SpnNはdTDP-3,4-diketo-2,6-dideoxy-D-glucose 3-ketoreductaseであることが他で報告されている。
- snogG (Nogl_00300, AJ224512 31303-30317, -): putative NDP-hexose C-4 ketoreductase. nogalamine; 2.3 modification addition of sugar moiety
  PMID 9349712: Characterization of Streptomyces nogalater genes encoding enzymes involved in glycosylation steps in nogalamycin biosynthesis. (Mol Gen Genet. , 1997) PMID 11683270: The entire nogalamycin biosynthetic gene cluster of Streptomyces nogalater: characterization of a 20-kb DNA region and generation of hybrid structures. (Mol Genet Genomics. , 2001) Curator's comment: [PMID: 9349712](1997) snoF, snoG, snoHが同定されている論文。 aclacinomycin経路でのrhodosamine and 2-deoxyfucoseの生合成ができないS.galilaeus mutant H039を、完全なsnoF,Gを含んだplasmid構成物だけが相補できた。また、snoFだけでは相補できなかった。 よって、mutant H039の相補をしているのはsnoGであると推定。 この論文での配列解析で述べられているのはUDP-glucose-4-epimerase = GalEへの類似性だが、[PMID: 11683270](2001)のdiscussionで訂正され、deoxysugar生合成に関連する4-ketoreductaseをコードするとされている。同時に、snoG→snogGへrenameされている。 Related Reference ACC O33708 NITE Adria_00200 PmId PMID 9209071: Cloning and characterization of the Streptomyces peucetius dnmZUV genes encoding three enzymes required for biosynthesis of the daunorubicin precursor thymidine diphospho-L-daunosamine. (J Bacteriol. , 1997) PMID 10631513: A two-plasmid system for the glycosylation of polyketide antibiotics: bioconversion of epsilon-rhodomycinone to rhodomycin D. (Chem Biol. , 1999) PMID 9447597: Production of the antitumor drug epirubicin (4'-epidoxorubicin) and its precursor by a genetically engineered strain of Streptomyces peucetius. (Nat Biotechnol. , 1998) Curator's comment: Blast 5th, id53%, 3e-68 Streptomyces peucetius_dnmV Thymidine diphospho-4-keto-2,3,6-trideoxy
- snogF (Nogl_00310, AJ224512 31905-31300, -): putative NDP-hexose epimerase. nogalamine nogalose; 2.3 modification addition of sugar moiety; EC 5.1.3.-
  PMID 9349712: Characterization of Streptomyces nogalater genes encoding enzymes involved in glycosylation steps in nogalamycin biosynthesis. (Mol Gen Genet. , 1997) Curator's comment: snoF, snoG, snoHが同定されている論文。 putative SnoF proteinはrhamnose生合成に関連する3,5-epimeraseに似ている。 Related Reference ACC O33707 NITE Adria_00190 PmId PMID 9209071: Cloning and characterization of the Streptomyces peucetius dnmZUV genes encoding three enzymes required for biosynthesis of the daunorubicin precursor thymidine diphospho-L-daunosamine. (J Bacteriol. , 1997) PMID 10631513: A two-plasmid system for the glycosylation of polyketide antibiotics: bioconversion of epsilon-rhodomycinone to rhodomycin D. (Chem Biol. , 1999) PMID 11129052: Analysis of genes involved in 6-deoxyhexose biosynthesis and transfer in Saccharopolyspora erythraea. (Mol Gen Genet. , 2000) Curator's comment: Blast 4th, id65%, 7e-70 Streptomyces peucetius_dnmU Putative epimerase --- [PMID: 9209071](1997) dTDP-L-daunosamineの生合成に必要なdnmZUV genesのクローニングと特徴づけ。 dnmU: dTDP-4-keto-6-deoxyglucose またはそれより後の中間体のL-立体異性体の合成 WHM1673 mutant strainの表現型と相補の結果から、DnmUはdaunosamine (DNR)生合成に必要。 配列類似性から、DnmUはDNR生合成においてdTDP-4-keto-6-deoxyglucose-3(5)-epimeraseとして機能すると示唆される。でもこれが本当の基質かどうかは分からない。 --- [PMID: 10631513](1999) 異種性ホストにおけるL-daunosamineの生合成と付着のための最少の情報は、dnmLMJVUTS genesによってコードされる。 --- [PMID: 11129052](2000) S. erythraea eryBVII deletion mutantはeryBVII またはS. peucetius_dnmUで相補可能、erythromycin A 産生を回復する。 S. peucetius DSM 40754(Other collection no.: ATC